6-hydroxy-1H-indole-3-acetamide
Mus musculus, Comparative Toxicogenomics Database, MeSH C107717

Effects on cell and tissue processes:
- [bisphenol F affects indole metabolic process] which results in increased abundance of 6-hydroxy-1H-indole-3-acetamide, in Liver (PMID 38685157)
